A KEGG ortholog group

Functional classification
  KEGG Orthology (KO) > Brite Hierarchies > Protein families: signaling and cellular processes > Prokaryotic defense system
  Prokaryotic defense system > Toxin-antitoxin system (TA system) > Type II TA system > VapC-VapB

This ortholog is ribonuclease VapC7/13/23.
KEGG ortholog K28262
Symbol: vapC7_13_23
EC: 3.1.-.-

Genes in model organisms
  Mycobacterium tuberculosis H37Rv: vapC7, vapC13, vapC23

Cross-references
  COG: COG1848

References
  Pandey DP and Gerdes K. Toxin-antitoxin loci are highly abundant in free-living but lost from host-associated prokaryotes. Nucleic Acids Res 33:966-76 (2005) doi:10.1093/nar/gki201
